Anoctamin-5 (gene ANO5, UniProt Q75V66, HMDBP07443, locus 11p14.3); also called Gnathodiaphyseal dysplasia 1 protein, Transmembrane protein 16E

Organism: Homo sapiens
Location: Endoplasmic reticulum membrane; Multi-pass membrane protein
General function: Involved in chloride channel activity
Specific function: May act as a calcium-activated chloride channel
Domains: DUF590 (PF04547)

Associated metabolites:
Calcium; Chloride ion

References:
PMID 18724360, PMID 15124103, PMID 15067359, PMID 20096397